Ligand: Sema3g
Organism: Mus musculus
Protein name: Semaphorin-3G

Receptors in cell-cell communication lists:
1. Nrp2 (Neuropilin-2): listed by Baccin 2020, Cain 2020, CellTalkDB, ConnectomeDB2025, OmniPath ligrecextra, Skelly 2018; secreted ligand; curators' verdict: correct; PMID 22948112, 30685224, 16098142, 27880905, 19887479, 27439112
2. Nrp2+Plxna1: listed by CellChatDB v2, LIANA mouse consensus; SEMA3 signalling; secreted signaling; PMID 27533782
3. Nrp2+Plxna2: listed by CellChatDB v2, LIANA mouse consensus; SEMA3 signalling; secreted signaling; PMID 27533782
4. Nrp2+Plxna3: listed by CellChatDB v2, LIANA mouse consensus; SEMA3 signalling; secreted signaling; PMID 27533782
5. Nrp2+Plxna4: listed by CellChatDB v2, LIANA mouse consensus; SEMA3 signalling; secreted signaling; PMID 27533782
6. Plxna4 (Plexin-A4): listed by CellTalkDB, ConnectomeDB2025; inferred from the human pair; PMID 30685224, 32365351
7. Fcgr3 (Low affinity immunoglobulin gamma Fc region receptor III): listed by LIANA mouse consensus
8. Gp6 (Platelet glycoprotein VI): listed by LIANA mouse consensus
9. Plxna1 (Plexin-A1): listed by ConnectomeDB2025; inferred from the human pair; PMID 32365351
10. Plxnd1 (Plexin-D1): listed by ConnectomeDB2025; PMID 27880905